Enzyme: CDK12 (cyclin dependent kinase 12)
Organism: Homo sapiens
Source: iPTMnet

Substrates (phosphorylation sites) (3):
- CDK12 (cyclin dependent kinase 12): S274 (HPRD); S276 (HPRD); S383 (HPRD); S385 (HPRD); S681 (HPRD); S685 (HPRD); T893 (HPRD); PMID 17192257, 18691976, 19651622, 20230923, 17322306, 18669648, 20068231, 18452278, 19413330, 19664995, 18767875
- PAK2 (p21 (RAC1) activated kinase 2): T134 (SIGNOR); T169 (SIGNOR); PMID 32483448
- POLR2A (RNA polymerase II subunit A): S1861 (SIGNOR); S1868 (SIGNOR); S1875 (SIGNOR); S1878 (SIGNOR); S1882 (SIGNOR); S1889 (SIGNOR); S1896 (SIGNOR); S1910 (SIGNOR); S1917 (SIGNOR); S1924 (SIGNOR); S1931 (SIGNOR); S1941 (SIGNOR); S1948 (SIGNOR); PMID 22012619
